Organism: Homo sapiens
EC: 2.7.1.137, 2.7.1.154
Location: Cell membrane; Nucleus; Cytoplasm; Microsome; Endoplasmic reticulum; cytosol
General function: Involved in binding
Specific function: Phosphorylates PtdIns and PtdIns4P with a preference for PtdIns. Does not phosphorylate PtdIns(4,5)P2. May be involved in EGF and PDGF signaling cascades
Domains: C2 (PF00168), PX (PF00787), PI3_PI4_kinase (PF00454), PI3K_C2 (PF00792), PI3K_rbd (PF00794), PI3Ka (PF00613)

Associated metabolites
Calcium; Magnesium; Manganese

Gene Ontology
Component: macromolecular complex; protein complex; phosphoinositide 3-kinase complex
Function: phosphoinositide binding; phospholipid binding; inositol or phosphatidylinositol kinase activity; lipid binding; lipid kinase activity; phosphoinositide 3-kinase activity; 1-phosphatidylinositol-3-kinase activity; transferase activity; protein binding; phosphotransferase activity, alcohol group as acceptor; kinase activity; transferase activity, transferring phosphorus-containing groups; catalytic activity; binding
Process: second-messenger-mediated signaling; phosphoinositide-mediated signaling; glycerophospholipid metabolic process; phosphoinositide metabolic process; phosphoinositide phosphorylation; metabolic process; cell communication; organophosphate metabolic process; phospholipid metabolic process; biological regulation; regulation of biological process; intracellular signal transduction; cellular process; regulation of cellular process; signal transduction

References
PMID 16710414, PMID 18669648, PMID 9144573, PMID 9830063, PMID 10805725, PMID 11533253, PMID 14563213

Protein: Phosphatidylinositol-4-phosphate 3-kinase C2 domain-containing subunit beta (gene PIK3C2B, UniProt O00750, HMDBP01252, locus 1q32); also called C2-PI3K, PI3K-C2-beta, Phosphoinositide 3-kinase-C2-beta, PtdIns-3-kinase C2 subunit beta